# L1 cell adhesion molecule like protein
KEGG ortholog K06758
Symbol: CHL1

## Functional classification
- KEGG Orthology (KO) > Brite Hierarchies > Protein families: signaling and cellular processes > Cell adhesion molecules
- Cell adhesion molecules > Immunoglobulin superfamily > L1 family

## Genes in model organisms
- Homo sapiens (human): CHL1
- Mus musculus (house mouse): Chl1
- Rattus norvegicus (rat): Chl1
- Danio rerio (zebrafish): chl1b, chl1a

## References
- Montag-Sallaz M et al. Misguided axonal projections, neural cell adhesion molecule 180 mRNA upregulation, and altered behavior in mice deficient for the close homolog of L1. Mol Cell Biol 22:7967-81 (2002) PMID:12391163
